5,10-methylenetetrahydrofolate reductase (metF, b3941, UniProt P0AEZ1)

Organism: Escherichia coli K-12 MG1655
EC: 1.5.1.54
General function: Involved in methylenetetrahydrofolate reductase (NADPH) activity
Specific function: 5-methyltetrahydrofolate + NAD(P)(+) = 5,10- methylenetetrahydrofolate + NAD(P)H

Reactions
5,10-Methylene-THF + NADPH + Hydrogen ion => 5-Methyltetrahydrofolic acid + NADP
5-Methyltetrahydrofolic acid + NAD(P)(+) => 5,10-Methylene-THF + NAD(P)H

Pathways
Metabolic pathways (eco01100); Methane metabolism (ec00680); Microbial metabolism in diverse environments (ec01120); One carbon pool by folate (ec00670); Reductive carboxylate cycle (CO2 fixation) (ec00720)

Metabolites
5,10-Methylene-THF; 5-Methyltetrahydrofolic acid; Hydrogen ion; NAD; NADH; NADP; NADPH

Gene Ontology
Function: catalytic activity; methylenetetrahydrofolate reductase (NADPH) activity; oxidoreductase activity; oxidoreductase activity, acting on the CH-NH group of donors; oxidoreductase activity, acting on the CH-NH group of donors, NAD or NADP as acceptor
Process: cellular amino acid and derivative metabolic process; cellular amino acid metabolic process; cellular metabolic process; metabolic process; methionine biosynthetic process; methionine metabolic process; oxidation reduction; sulfur amino acid biosynthetic process; sulfur amino acid metabolic process

References
PMID 9278503, PMID 10201405, PMID 16738553, PMID 8346018, PMID 6356036